One subsystem of OptFlux repository model iMH805_775, a genome-scale metabolic model of Saccharomyces cerevisiae: 28 reactions.

1. alcohol dehydrogenase, reverse rxn (acetaldehyde -> ethanol), mitochondrial, EC 1.1.1.1
   Acetaldehyde + H+ + NADH <=> Ethanol + NAD+  (mitochondrion)
   Evidence: PMID 12499363

2. aldehyde dehydrogenase (acetylaldehyde, NAD), mitochondrial, EC 1.2.1.3
   Acetaldehyde + H2O + NAD+ <=> Acetate + 2 H+ + NADH  (mitochondrion)
   Evidence: PMID 15256563

3. acetyl-CoA hydrolase, mitochondrial, EC 3.1.2.1
   Acetyl-CoA + H2O <=> Acetate + CoA + H+  (mitochondrion)

4. acetyl-CoA synthetase, EC 6.2.1.1
   Acetate + ATP + CoA <=> Acetyl-CoA + AMP + Diphosphate  (mitochondrion)

5. homocitrate synthase
   Acetyl-CoA + 2-Oxoglutarate + H2O <=> CoA + H+ + 2-Hydroxybutane-1,2,4-tricarboxylate  (mitochondrion)

6. aldehyde dehydrogenase (acetylaldehyde, NADP), mitochondrial, EC 1.2.1.3
   Acetaldehyde + H2O + NADP+ <=> Acetate + 2 H+ + NADPH  (mitochondrion)
   Evidence: PMID 15256563

7. aldehyde dehydrogenase (acetylaldehyde, NADP), mitochondrial, EC 1.2.1.3
   Acetaldehyde + H2O + NADP+ <=> Acetate + 2 H+ + NADPH  (mitochondrion)
   Evidence: PMID 15256563

8. ITP:ferricytochrome-c 2-oxidoreductase, EC 1.1.2.4
   D-Lactate + 2 Ferricytochrome c <=> 2 H+ + Pyruvate + 2 Ferrocytochrome c  (mitochondrion)

9. (S)-Lactate:ferricytochrome-c 2-oxidoreductase, EC 1.1.2.3
   L-Lactate [cytoplasm] + 2 Ferricytochrome c [mitochondrion] <=> Pyruvate [cytoplasm] + 2 H+ [mitochondrion] + 2 Ferrocytochrome c [mitochondrion]

10. (R)-Lactate:ferricytochrome-c 2-oxidoreductase, EC 1.1.2.4
   D-Lactate + 2 Ferricytochrome c <=> 2 H+ + Pyruvate + 2 Ferrocytochrome c  (mitochondrion)

11. (S)-Lactate:ferricytochrome-c 2-oxidoreductase, EC 1.1.2.3
   L-Lactate [cytoplasm] + 2 Ferricytochrome c [mitochondrion] <=> Pyruvate [cytoplasm] + 2 H+ [mitochondrion] + 2 Ferrocytochrome c [mitochondrion]

12. pyruvate decarboxylase, EC 4.1.1.1
   H+ + Pyruvate <=> Acetaldehyde + CO2  (cytoplasm)

13. alcohol dehydrogenase, forward rxn (ethanol -> acetaldehyde), EC 1.1.1.1
   Ethanol + NAD+ <=> Acetaldehyde + H+ + NADH  (cytoplasm)
   Evidence: PMID 12702265

14. alcohol dehydrogenase, reverse rxn (acetaldehyde -> ethanol), EC 1.1.1.1
   Acetaldehyde + H+ + NADH <=> Ethanol + NAD+  (cytoplasm)
   Evidence: PMID 12499363

15. alcohol dehydrogenase (ethanol), EC 1.1.1.284
   Ethanol + NAD+ <=> Acetaldehyde + H+ + NADH  (cytoplasm)

16. aldehyde dehydrogenase (acetaldehyde, NADP), EC 1.2.1.3
   Acetaldehyde + H2O + NADP+ <=> Acetate + 2 H+ + NADPH  (cytoplasm)
   Evidence: PMID 15256563

17. acetyl-CoA synthetase, EC 6.2.1.1
   Acetate + ATP + CoA <=> Acetyl-CoA + AMP + Diphosphate  (cytoplasm)
   Evidence: PMID 8910545

18. acetyl-CoA synthetase, EC 6.2.1.1
   Acetate + ATP + CoA <=> Acetyl-CoA + AMP + Diphosphate  (cytoplasm)
   Evidence: PMID 8910545

19. pyruvate decarboxylase (acetoin-forming), EC 4.1.1.1
   Acetaldehyde + H+ + Pyruvate <=> (R)-Acetoin + CO2  (cytoplasm)
   Evidence: PMID 12902239

20. pyruvate decarboxylase (acetoin-forming), EC 4.1.1.1
   Acetaldehyde + H+ + Pyruvate <=> (R)-Acetoin + CO2  (cytoplasm)
   Evidence: PMID 12902239

21. pyruvate decarboxylase (acetoin-forming), EC 4.1.1.1
   Acetaldehyde + H+ + Pyruvate <=> (R)-Acetoin + CO2  (cytoplasm)
   Evidence: PMID 12902239

22. alcohol dehydrogenase, reverse rxn (acetaldehyde -> ethanol), EC 1.1.1.1
   Acetaldehyde + H+ + NADH <=> Ethanol + NAD+  (cytoplasm)
   Evidence: PMID 12499363

23. alcohol dehydrogenase, reverse rxn (acetaldehyde -> ethanol), EC 1.1.1.1
   Acetaldehyde + H+ + NADH <=> Ethanol + NAD+  (cytoplasm)
   Evidence: PMID 12499363

24. pyruvate decarboxylase, EC 4.1.1.1
   H+ + Pyruvate <=> Acetaldehyde + CO2  (cytoplasm)

25. pyruvate decarboxylase, EC 4.1.1.1
   H+ + Pyruvate <=> Acetaldehyde + CO2  (cytoplasm)

26. formaldehyde dehydrogenase, EC 1.1.1.284
   Formaldehyde + Reduced glutathione + NAD+ <=> S-Formylglutathione + H+ + NADH  (cytoplasm)

27. homocitrate synthase, EC 2.3.3.14
   Acetyl-CoA + 2-Oxoglutarate + H2O <=> CoA + H+ + 2-Hydroxybutane-1,2,4-tricarboxylate  (nucleus)

28. homocitrate synthase, EC 2.3.3.14
   Acetyl-CoA + 2-Oxoglutarate + H2O <=> CoA + H+ + 2-Hydroxybutane-1,2,4-tricarboxylate  (nucleus)

Subsystem: Pyruvate Metabolism